A KEGG ortholog group

Functional classification
KEGG Orthology (KO) > Brite Hierarchies > Protein families: signaling and cellular processes > G protein-coupled receptors
G protein-coupled receptors > Rhodopsin family > Others > Orphan GPCRs / unclassified GPCRs

The ortholog described above: G protein-coupled receptor 21
KEGG ortholog K04318
Symbol: GPR21

Genes in model organisms
Homo sapiens (human): GPR21
Mus musculus (house mouse): Gpr21
Rattus norvegicus (rat): Gpr21
Danio rerio (zebrafish): 101884949

References
O'Dowd BF et al. Cloning and chromosomal mapping of four putative novel human G-protein-coupled receptor genes. Gene 187:75-81 (1997) PMID:9073069
